# ribonuclease VapC26
KEGG ortholog K28282
Symbol: vapC26
EC: 3.1.-.-
